Relations of Homo sapiens CALML6 in Comparative Toxicogenomics Database, through Pathway Commons

CALML6 is affected by 2-palmitoylglycerol [PMID 37199045]; cisplatin [PMID 27392435]; propanal [PMID 26079696]; valproic acid [PMID 29154799].